MNXR167823: reaction in the MetaNetX namespace

Reaction: N-[omega-(9R)-hydroperoxy-(10E,12Z)-octadecadienoyloxy]acyl-beta-D-glucosyl-(1<->1)-octadecasphing-4E-enine (MNXM162685) = N-[omega-(9Z,12Z)-octadecadienoyloxy]acyl-beta-D-glucosyl-(1<->1)-octadecasphing-4E-enine (MNXM163463) + O2 (MNXM735438)
Not balanced or not checked.
Compounds:
- N-[omega-(9R)-hydroperoxy-(10E,12Z)-octadecadienoyloxy]acyl-beta-D-glucosyl-(1<->1)-octadecasphing-4E-enine (MNXM162685; chebi:134624), C43H77NO12*, charge 0, SMILES CCCCC/C=C\C=C\[C@@H](CCCCCCCC(=O)O[*]C(=O)N[C@@H](CO[C@@H]1O[C@H](CO)[C@@H](O)[C@H](O)[C@H]1O)[C@H](O)/C=C/CCCCCCCCCCCCC)OO
- N-[omega-(9Z,12Z)-octadecadienoyloxy]acyl-beta-D-glucosyl-(1<->1)-octadecasphing-4E-enine (MNXM163463; chebi:134621), C43H77NO10*, charge 0, SMILES CCCCC/C=C\C/C=C\CCCCCCCC(=O)O[*]C(=O)N[C@@H](CO[C@@H]1O[C@H](CO)[C@@H](O)[C@H](O)[C@H]1O)[C@H](O)/C=C/CCCCCCCCCCCCC
- O2 (MNXM735438; chebi:15379), O2, charge 0, SMILES O=O

The same reaction in each source database:
- Rhea 40495: N-[omega-(9Z,12Z)-octadecadienoyloxy]acyl-beta-D-glucosyl-(1<->1)-octadecasphing-4E-enine + O2 = N-[omega-(9R)-hydroperoxy-(10E,12Z)-octadecadienoyloxy]acyl-beta-D-glucosyl-(1<->1)-octadecasphing-4E-enine
